Regulon: SCO2935 regulon
Species: Streptomyces coelicolor A3(2)
Database: Abasy Atlas

Activated targets (1):
- SCO3229, 4-hydroxyphenylpyruvic acid dioxygenase: strong evidence

Repressed targets (3):
- SCO2928, transcription regulator AsnC: strong evidence
- SCO2935, transcriptional regulator: strong evidence
- hpd (SCO2927), 4-hydroxyphenylpyruvate dioxygenase: strong evidence
